Colchicine
Homo sapiens, Comparative Toxicogenomics Database, MeSH D003078

Colchicine results in decreased expression of mRNA:
- ATXN1, BLM, BTG1, BTG2, BTG3, CCDC51, CCNE2, CDC25A, CDC6, CDKN1A, CHAF1A, CHAF1B, CLN8, COA7, CPT2, DDIT4, DUSP14, E2F1, ENC1, FDXR, FOXJ2, FZD1, GCH1, GDF15, GRPEL1, ID3, INTS15, ISG20L2, KIF20A, LHX2, LRRC47, MCM10, MRM2, MSH6, ORAI3, PALB2, PELO, PHLDA3, PIDD1, PLEKHF1, PLXNB2, PPM1D, PRKAB1, PSMC3IP, PTP4A1, PUS3, RAD51C, RAP2B, RBM34, RFC1, RGS16, RNF113A, RNF19B, SAC3D1, SDC1, SDHAF1, SESN1, SGK1, SLBP, SLC1A5, TIGAR, TIPIN, TMEM185B, TNFRSF10B, TNFSF9, TOP3A, TOR1A, TRIAP1, TRIM22, TRIM26, TRIM32, TRIM38, UTP3, XPC, ZBED1, ZBTB24, ZFP36L1, ZNF200, ZNF202, ZNF232, ZNF337, ZNF45, ZNF544 (PMID 24211769)
- GRIN1, LPO, MAP2, MTOR, OLIG2, SHANK2, SLC6A4 (PMID 34748853)
- ACE2 (PMID 32808185)
- MMP9 (PMID 33684465)
- TAT (PMID 15744361)

Colchicine results in decreased expression of:
- MIR130B, MIR185, MIR20A, MIR374A, MIR501, MIR577, MIR9-1, MIR9-2, MIR9-3, MIRLET7D (PMID 35134991)

Colchicine results in increased expression of mRNA:
- AURKB, CCNB1 (PMID 21472861)
- CXCL8, IL1B (PMID 29594315)
- ABCB1 (PMID 15342794)
- CELF2 (PMID 11478917)
- KLF6 (PMID 24211769)

Colchicine results in increased phosphorylation of protein:
- JUN, MAPK8, MAPK9 (PMID 12221076)
- IKBKB, NFKBIA (PMID 17029595)
- MYT1 (PMID 16611024)
- PTK2B (PMID 11478917)

Colchicine results in increased expression of protein:
- CDKN1A, DDIT3, HSPA5 (PMID 27358234)
- BAX (PMID 22342440)
- CASP3 (PMID 33617922)
- CCNB1 (PMID 27769712)

Colchicine results in decreased expression of protein:
- IL2, TNF (PMID 1553933)
- BCL2 (PMID 22342440)
- KRT18 (PMID 11259854)
- MAPT (PMID 16930453)

Colchicine results in increased activity of protein:
- CASP3, CASP9 (PMID 22342440)
- ACHE (PMID 33617922)
- NR3C1 (PMID 20448266)

Colchicine results in increased expression of:
- ABCB1 (PMID 24759273)
- MIR190B (PMID 35134991)

Colchicine results in increased cleavage of protein:
- CASP3, PARP1 (PMID 33684465)

Colchicine affects the activity of protein:
- CDH1 (PMID 10413674)
- F2 (PMID 8574231)

Colchicine results in decreased activity of protein:
- AHR (PMID 16611024)

Colchicine affects the expression of protein:
- ALB (PMID 8574231)

Colchicine results in increased mutagenesis of protein:
- CD59 (PMID 17045307)

Colchicine results in increased secretion of protein:
- LDHA (PMID 37660997)

Colchicine results in decreased localization of protein:
- NFATC4 (PMID 17044076)

Colchicine results in increased degradation of protein:
- NR3C1 (PMID 20448266)

Interactions in context:
- ABCA13 gene SNP affects the susceptibility to Colchicine (PMID 25622337)
- ABCB1 protein affects the transport of Colchicine (PMID 16007523)
- ABCB1 protein results in decreased susceptibility to Colchicine (PMID 15112361, 15725475, 7905786)
- ABCB1 protein results in increased export of Colchicine (PMID 15112361)
- Colchicine inhibits the reaction [Verapamil analog results in increased activity of ABCB1 protein mutant form] (PMID 12711602)
- [MGMT protein co-treated with ABCB1 protein] results in decreased susceptibility to Colchicine (PMID 11792417)
- ABCC1 protein results in decreased susceptibility to Colchicine (PMID 12067707)
- amyloid beta-protein (25-35) inhibits the reaction [Colchicine results in increased activity of ACHE protein] (PMID 33617922)
- dihydroactinidiolide inhibits the reaction [Colchicine results in increased activity of ACHE protein] (PMID 33617922)
- Colchicine inhibits the reaction [Pyruvaldehyde affects the folding of ALB protein] (PMID 38372178)
- Colchicine inhibits the reaction [[Pyruvaldehyde co-treated with ALB protein] results in decreased activity of GLO1 protein] (PMID 38372178)
- Colchicine inhibits the reaction [[Pyruvaldehyde co-treated with ALB protein] results in decreased activity of GLO2 protein] (PMID 38372178)
- Colchicine inhibits the reaction [[Pyruvaldehyde results in increased glycation of ALB protein] which results in decreased abundance of Fructosamine] (PMID 38372178)
- dihydroactinidiolide inhibits the reaction [Colchicine results in increased expression of BAX protein] (PMID 33617922)
- dihydroactinidiolide inhibits the reaction [Colchicine results in decreased expression of BCL2 protein] (PMID 33617922)
- dihydroactinidiolide inhibits the reaction [Colchicine results in increased activity of CASP3 protein] (PMID 33617922)
- dihydroactinidiolide inhibits the reaction [Colchicine results in increased expression of CASP3 protein] (PMID 33617922)
- 2-cyclopentyl-5-(5-isoquinolylsulfonyl)-6-nitro-1H-benzo(D)imidazole inhibits the reaction [Colchicine results in increased expression of CELF2 mRNA] (PMID 11478917)
- Colchicine inhibits the reaction [kaempferol results in increased secretion of CSF2 protein] (PMID 18346843)
- Colchicine inhibits the reaction [Quercetin results in increased secretion of CSF2 protein] (PMID 18346843)
- [Colchicine co-treated with lipopolysaccharide, E. coli O26-B6] results in increased expression of CXCL8 mRNA (PMID 29594315)
- Colchicine inhibits the reaction [Tetrachlorodibenzodioxin results in increased activity of CYP1A1 protein] (PMID 16611024)
- Colchicine inhibits the reaction [Tetrachlorodibenzodioxin results in increased expression of CYP1A1 mRNA] (PMID 16611024)
- Colchicine inhibits the reaction [Tetrachlorodibenzodioxin results in increased expression of CYP1A1 protein] (PMID 16611024)
- CYP3A4 protein affects the metabolism of Colchicine (PMID 15914514, 16007523)
- Colchicine binds to and results in decreased activity of ESR1 protein (PMID 25752796)
- [dihydroactinidiolide co-treated with Colchicine] results in increased expression of HMOX1 mRNA (PMID 33617922)
- [Colchicine co-treated with Ionomycin co-treated with Tetradecanoylphorbol Acetate] results in increased expression of IFNG mRNA (PMID 29594315)
- Colchicine results in decreased localization of [IKBKB protein binds to NFKBIA protein] (PMID 17029595)
- Colchicine inhibits the reaction [IL1A protein results in increased expression of VCAM1 protein] (PMID 11154858)
- [Colchicine co-treated with Ionomycin co-treated with Tetradecanoylphorbol Acetate] results in increased expression of IL2 mRNA (PMID 29594315)
- TP53 protein affects the reaction [Colchicine results in increased phosphorylation of JUN protein] (PMID 12221076)
- TP53 protein affects the reaction [Colchicine results in increased phosphorylation of MAPK8 protein] (PMID 12221076)
- TP53 protein affects the reaction [Colchicine results in increased phosphorylation of MAPK9 protein] (PMID 12221076)
- Colchicine inhibits the reaction [Chenodeoxycholic Acid promotes the reaction [NR1H4 protein affects the localization of NCOA2 protein]] (PMID 25257666)
- [dihydroactinidiolide co-treated with Colchicine] results in increased expression of NFE2L2 mRNA (PMID 33617922)
- Colchicine inhibits the reaction [pregna-4,17-diene-3,16-dione results in decreased activity of NR1H4 protein] (PMID 25257666)
- Colchicine results in decreased localization of and results in decreased activity of NR3C1 protein (PMID 15744361)
- Colchicine promotes the reaction [[4-(5-benzo(1,3)dioxol-5-yl-4-pyridin-2-yl-1H-imidazol-2-yl)benzamide co-treated with LDN 193189] results in increased expression of PAX6 mRNA] (PMID 32949729)
- 2-cyclopentyl-5-(5-isoquinolylsulfonyl)-6-nitro-1H-benzo(D)imidazole inhibits the reaction [Colchicine results in increased phosphorylation of PTK2B protein] (PMID 11478917)
- Colchicine inhibits the reaction [RALBP1 protein affects the transport of Leukotriene C4] (PMID 15386349)
- RALBP1 protein affects the transport of Colchicine (PMID 15386349)
- Colchicine deficiency results in decreased activity of and affects the localization of STAT1 protein (PMID 28086195)
- pyrazolanthrone inhibits the reaction [Colchicine results in decreased expression of TAT mRNA] (PMID 15744361)
- Colchicine binds to and results in decreased activity of THRA protein (PMID 25752796)
- Colchicine binds to and results in decreased activity of THRB protein (PMID 25752796)
- Colchicine inhibits the reaction [TNF protein results in increased expression of VCAM1 protein] (PMID 11154858)
- Paclitaxel inhibits the reaction [Colchicine inhibits the reaction [TNF protein results in increased expression of VCAM1 mRNA]] (PMID 11154858)
- Paclitaxel inhibits the reaction [Colchicine inhibits the reaction [TNF protein results in increased expression of VCAM1 protein]] (PMID 11154858)

Effects on cell and tissue processes:
- Colchicine inhibits the reaction [[Pyruvaldehyde co-treated with ALB protein] results in increased alditol:NADP+ 1-oxidoreductase activity], in Myocytes, Cardiac, Cell Line, Transformed (PMID 38372178)
- Colchicine results in decreased alpha-tubulin acetylation, in MCF-7 Cells (PMID 29679549)
- [Colchicine co-treated with Tretinoin] results in increased apoptotic DNA fragmentation, in Brain, Cell Line, Tumor (PMID 8135827)
- Cycloheximide inhibits the reaction [[Colchicine co-treated with Tretinoin] results in increased apoptotic DNA fragmentation], in Brain, Cell Line, Tumor (PMID 8135827)
- Colchicine results in increased apoptotic nuclear changes, in Neural Stem Cells, Cell Line, Tumor (PMID 26124276)
- [Colchicine co-treated with Tretinoin] results in increased apoptotic process, in Brain, Cell Line, Tumor (PMID 8135827)
- Colchicine results in increased apoptotic process, in HT29 Cells (PMID 10413674)
- Colchicine results in increased apoptotic process, in Prostate, Cell Line, Tumor (PMID 33684465)
- N-(2-(4-bromocinnamylamino)ethyl)-5-isoquinolinesulfonamide inhibits the reaction [[Colchicine co-treated with Tretinoin] results in increased apoptotic process], in Brain, Cell Line, Tumor (PMID 8135827)
- Colchicine affects ATP metabolic process, in Hep G2 Cells (PMID 32949729)
- Colchicine affects ATP metabolic process, in Induced Pluripotent Stem Cells (PMID 32949729)
- Colchicine affects ATP metabolic process, in Neural Stem Cells (PMID 32949729)
- [Colchicine affects ATP metabolic process] which results in decreased abundance of Adenosine Triphosphate, in Hep G2 Cells (PMID 32949729)
- [Colchicine affects ATP metabolic process] which results in decreased abundance of Adenosine Triphosphate, in Induced Pluripotent Stem Cells (PMID 32949729)
- [Colchicine affects ATP metabolic process] which results in decreased abundance of Adenosine Triphosphate, in Neural Stem Cells (PMID 32949729)
- Colchicine results in increased cell differentiation, in HT29 Cells (PMID 10413674)
- Benomyl promotes the reaction [Colchicine results in decreased cell population proliferation], in HeLa Cells (PMID 19049291)
- Colchicine promotes the reaction [Benomyl results in decreased cell population proliferation], in HeLa Cells (PMID 19049291)
- Colchicine results in decreased cell population proliferation, in HeLa Cells (PMID 19049291)
- Colchicine results in decreased cell population proliferation, in Caco-2 Cells (PMID 24759273)
- Colchicine results in decreased cell population proliferation, in Prostate, Cell Line, Tumor (PMID 27769712)
- Colchicine results in decreased cell population proliferation, in Prostate, Cell Line, Transformed (PMID 27769712)
- Sirolimus promotes the reaction [Colchicine results in decreased cell population proliferation], in Prostate, Cell Line, Tumor (PMID 27769712)
- Colchicine affects cellular calcium ion homeostasis, in Neurons, Cell Line, Tumor (PMID 34748853)
- [Colchicine affects cellular calcium ion homeostasis] which results in increased abundance of Calcium, in Neurons, Cell Line, Tumor (PMID 34748853)
- Colchicine results in decreased cellular metabolic process, in Prostate, Cell Line, Tumor (PMID 33684465)
- Colchicine results in decreased cellular metabolic process, in Neurons, Cell Line, Tumor (PMID 33617922, 34748853)
- dihydroactinidiolide inhibits the reaction [Colchicine results in decreased cellular metabolic process], in Neurons, Cell Line, Tumor (PMID 33617922)
- Colchicine results in increased cellular response to DNA damage stimulus, in Prostate, Cell Line, Tumor (PMID 33684465)
- [Colchicine results in increased cellular response to DNA damage stimulus] which results in increased abundance of 8-Hydroxy-2'-Deoxyguanosine, in Prostate, Cell Line, Tumor (PMID 33684465)
- Colchicine results in increased cytoplasmic microtubule depolymerization, in Prostate, Cell Line, Tumor (PMID 27769712)
- Colchicine affects folic acid transport, in Retina, Cell Line, Tumor (PMID 18207340)
- [Colchicine affects folic acid transport] which results in decreased uptake of Folic Acid, in Retina, Cell Line, Tumor (PMID 18207340)
- [Colchicine results in increased negative regulation of mitotic cell cycle] which results in decreased G0 to G1 transition, in Prostate, Cell Line, Tumor (PMID 33684465)
- [Colchicine results in increased negative regulation of mitotic cell cycle] which results in increased G2/M transition of mitotic cell cycle, in Prostate, Cell Line, Tumor (PMID 33684465)
- Colchicine inhibits the reaction [[[Pyruvaldehyde co-treated with ALB protein] affects glutathione metabolic process] which results in decreased abundance of Glutathione], in Myocytes, Cardiac, Cell Line, Transformed (PMID 38372178)
- Colchicine results in decreased leukocyte chemotaxis, in Neutrophils (PMID 9848464)
- Colchicine affects lipid catabolic process, in Neurons, Cell Line, Tumor (PMID 33617922)
- [Colchicine affects lipid catabolic process] which results in increased abundance of Malondialdehyde, in Neurons, Cell Line, Tumor (PMID 33617922)
- Colchicine results in decreased microtubule cytoskeleton organization, in MCF-7 Cells (PMID 22044164)
- Colchicine results in increased microtubule depolymerization, in MCF-7 Cells (PMID 29679549)
- Colchicine results in increased mitochondrial depolarization, in Prostate, Cell Line, Tumor, Mitochondria (PMID 33684465)
- Benomyl promotes the reaction [Colchicine results in decreased mitotic cell cycle], in HeLa Cells (PMID 19049291)
- Colchicine promotes the reaction [Benomyl results in decreased mitotic cell cycle], in HeLa Cells (PMID 19049291)
- Colchicine results in decreased mitotic cell cycle, in Blood, Lymphocytes (PMID 6319491)
- Colchicine results in decreased mitotic cell cycle, in HeLa Cells (PMID 19049291)
- Colchicine results in decreased mitotic cell cycle, in KB Cells (PMID 14342828)
- Colchicine results in decreased mitotic cell cycle, in Stomach (PMID 15088997)
- Colchicine results in decreased mitotic cell cycle, in Blood (PMID 15088997)
- Colchicine results in decreased mitotic cell cycle, in Urine (PMID 15088997)
- [Colchicine results in increased negative regulation of mitotic cell cycle] which results in decreased mitotic S phase, in Prostate, Cell Line, Tumor (PMID 33684465)
- Colchicine results in increased negative regulation of ATP biosynthetic process, in Intestines, Jejunum, Spheroids, Cellular (PMID 37660997)
- Colchicine results in increased negative regulation of cell population proliferation, in Hep G2 Cells (PMID 29933105, 32949729)
- Colchicine results in increased negative regulation of cell population proliferation, in Induced Pluripotent Stem Cells (PMID 32949729)
- Colchicine results in increased negative regulation of cell population proliferation, in Neural Stem Cells (PMID 32949729)
- Colchicine results in increased negative regulation of microtubule polymerization, in Respiratory Mucosa, Cell Line (PMID 28743738)
- Colchicine results in increased negative regulation of mitotic cell cycle, in Prostate, Cell Line, Tumor (PMID 33684465)
- Colchicine results in increased negative regulation of nuclear-transcribed mRNA catabolic process, nonsense-mediated decay, in Respiratory Mucosa, Cell Line (PMID 28743738)
- [Colchicine results in increased negative regulation of nuclear-transcribed mRNA catabolic process, nonsense-mediated decay] which results in decreased degradation of CFTR mRNA mutant form, in Respiratory Mucosa, Cell Line (PMID 28743738)
- Colchicine inhibits the reaction [[[Pyruvaldehyde co-treated with ALB protein] affects nitric oxide metabolic process] which results in decreased abundance of Nitric Oxide], in Myocytes, Cardiac, Cell Line, Transformed (PMID 38372178)
- Colchicine inhibits the reaction [[IL13 protein results in increased phagocytosis] which results in increased uptake of Zymosan], in Macrophages (PMID 32712770)
- Colchicine results in increased positive regulation of cell death, in Neural Stem Cells, Cell Line, Tumor (PMID 26124276)
- Colchicine results in increased protein localization to P-body, in Respiratory Mucosa, Cell Line (PMID 28743738)
- [Colchicine results in increased protein localization to P-body] which affects the localization of UPF1 protein, in Respiratory Mucosa, Cell Line (PMID 28743738)
- Colchicine inhibits the reaction [[Pyruvaldehyde results in increased glycation of ALB protein] which results in increased protein oxidation] (PMID 38372178)
- Colchicine results in increased protein oxidation, in Neurons, Cell Line, Tumor (PMID 33617922)
- dihydroactinidiolide inhibits the reaction [Colchicine results in increased protein oxidation], in Neurons, Cell Line, Tumor (PMID 33617922)
- Colchicine affects reactive nitrogen species metabolic process, in Neurons, Cell Line, Tumor (PMID 33617922)
- [Colchicine affects reactive nitrogen species metabolic process] which results in increased abundance of Nitrites, in Neurons, Cell Line, Tumor (PMID 33617922)
- dihydroactinidiolide inhibits the reaction [[Colchicine affects reactive nitrogen species metabolic process] which results in increased abundance of Nitrites], in Neurons, Cell Line, Tumor (PMID 33617922)
- Colchicine affects reactive oxygen species metabolic process, in Neurons, Cell Line, Tumor, Intracellular Space (PMID 33617922)
- Colchicine affects reactive oxygen species metabolic process, in Neurons, Cell Line, Tumor (PMID 34748853)
- [Colchicine affects reactive oxygen species metabolic process] which results in increased abundance of Reactive Oxygen Species, in Neurons, Cell Line, Tumor, Intracellular Space (PMID 33617922)
- [Colchicine affects reactive oxygen species metabolic process] which results in increased abundance of Reactive Oxygen Species, in Neurons, Cell Line, Tumor (PMID 34748853)
- Colchicine inhibits the reaction [[[Pyruvaldehyde co-treated with ALB protein] affects reactive oxygen species metabolic process] which results in increased abundance of Reactive Oxygen Species], in Myocytes, Cardiac, Cell Line, Transformed (PMID 38372178)
- dihydroactinidiolide inhibits the reaction [[Colchicine affects reactive oxygen species metabolic process] which results in increased abundance of Reactive Oxygen Species], in Neurons, Cell Line, Tumor, Intracellular Space (PMID 33617922)
- Colchicine affects regulation of intracellular mRNA localization, in Respiratory Mucosa, Cell Line (PMID 28743738)
- [Colchicine affects regulation of intracellular mRNA localization] which affects the localization of GPX1 mRNA mutant form, in Respiratory Mucosa, Cell Line (PMID 28743738)
- Colchicine results in decreased regulation of microtubule polymerization or depolymerization, in Mammary Glands, Human, Cell Line, Tumor (PMID 24028602)
- Colchicine affects response to oxidative stress, in Serum (PMID 21249347)
- Colchicine affects response to oxidative stress, in Leukocytes (PMID 21249347)
- Colchicine inhibits the reaction [[Pyruvaldehyde co-treated with ALB protein] results in decreased superoxide dismutase activity], in Myocytes, Cardiac, Cell Line, Transformed (PMID 38372178)
